# BirA regulon

Organism: Pseudomonas entomophila L48
Source: RegPrecise 3
Regulator type: Transcription factor
Regulation mode: repressor
Size: 6 genes in 2 operons
Method: comparative genomics reconstruction; positions are relative to the first gene's start codon

Regulated operons:
- bioB-bioF-bioH-bioC-bioD. Site: TTGTAAGCC-(15)-GGTTGACAG at -127 (score 8.1). Genes: bioB (PSEEN5121): Biotin synthase (EC 2.8.1.6); bioF (PSEEN5120): 8-amino-7-oxononanoate synthase (EC 2.3.1.47); bioH (PSEEN5119): hypothetical protein; bioC (PSEEN5118): Biotin synthesis protein bioC; bioD (PSEEN5117): Dethiobiotin synthetase (EC 6.3.3.3).
- COG1040. Site: CTGTCAACC-(15)-GGCTTACAA at 5 (score 8.1). Genes: COG1040 (PSEEN5122): Competence protein F homolog, phosphoribosyltransferase domain; protein YhgH required for utilization of DNA as sole source of carbon and energy.

Biological process: Biotin biosynthesis
Effector: Biotin
Regulator family: BirA
Regulator locus tag: PSEEN0471
Regulog: BirA - Pseudomonadaceae
